Pathway: S-adenosylmethioninamine biosynthesis
Organism: Homo sapiens (Human)

Class: Amine and polyamine biosynthesis

Sub-pathway: S-adenosylmethioninamine from S-adenosyl-L-methionine
Step 1 of 1: S-adenosylmethionine decarboxylase proenzyme, gene AMD1, UniProt P17707, EC 4.1.1.50
  S-adenosyl-L-methionine + H(+) = S-adenosyl 3-(methylsulfanyl)propylamine + CO2 [RHEA:15981] PMID:10029540, PMID:10574985, PMID:11583147, PMID:1917972, PMID:2460457, PMID:2687270
  Cofactors: pyruvate
  Regulation: Both proenzyme processing and catalytic activity are stimulated by putrescine. Catalytic activity is inhibited by iodoacetic acid.
  Function: Essential for biosynthesis of the polyamines spermidine and spermine. Promotes maintenance and self-renewal of embryonic stem cells, by maintaining spermine levels.
  Evidence for the pathway: experimental (PMID:10029540, PMID:10574985, PMID:11583147, PMID:1917972, PMID:2460457, PMID:2687270)
